Working model of metabolic conversions in the jasmonate pathway upon Botrytis infection
CYP94-mediated jasmonoyl-isoleucine hormone oxidation shapes jasmonate profiles and attenuates defence responses to Botrytis cinerea infection. Yann Aubert, et al. J Exp Bot. 2015 Jul;66(13):3879-3892. PMC4473988, F7

Working model of metabolic conversions in the jasmonate pathway upon Botrytis infection. All represented jasmonates accumulate in infected leaves, but with distinct pool sizes and possible differences in major routes compared with the wound response (). The hormone JA-Ile is oxidized/inactivated to 12-OH-JA-Ile and 12-COOH-JA-Ile by the CYP94B3 and CYP94C1 enzymes. Additional conversion routes were inferred after profiling CYP94 KO or OE lines. Tuberonic acid (12-OH-JA; TA) and 12-O-Glc-JA seem to be formed in infected WT plants by unknown enzymes (dashed line) with a minor contribution of CYP94 activity. In contrast, accumulation of 12-HSO4-JA is strongly CYP94B3 dependent. CYP94B3 and CYP94C1 overexpression enhances a metabolic route leading to increased 12-O-Glc-JA and 12-HSO4-JA formation that does not involve free 12-OH-JA accumulation. IAR3 and ILL6 expression is also induced in infected leaves, and these amidohydrolases may be recruited in OE plants to allow the formation of additional 12-O-Glc-JA and 12-HSO4-JA from 12-OH-JA-Ile. Such a route probably implies an uncharacterized UDP-glucose glucosyltransferase (UGT) and the sulfotransferase ST2a. JA-Ile signalling activity is strongly reduced by hydroxylation and abolished by further oxidation to 12-COOH-JA-Ile. In addition to JAZ induction as a negative-feedback loop, hormonal oxidation also reduces the timing and amplitude of the pathway defence output. (This figure is available in colour at JXB online.)
